ABCG4 (ATP-binding cassette, sub-family G (WHITE), member 4)
Signalling relations curated in SPIKE. Organism: Homo sapiens.

- Interacts with: ABCG4 (IP) [PMID 16870176]; ABCG4 (IP) [PMID 16870176]